Automatic matches of the figure's words to Homo sapiens gene names (unchecked): MTOR, UPP1, AKT3, AKT2, AKT1

Caption: Pathways regulating skeletal muscle size. The balance between protein synthesis and protein degradation determines muscle size. Muscle protein synthesis is regulated through the Akt/mTOR pathway. There are four pathways of protein degradation to degrade cellular components, caspase-3 removes nuclei (apoptosis) and along with the calpain family of proteins can breakdown the contractile proteins (myofilaments) in muscle into smaller polypeptides. The ubiquitin-proteasome pathway (UPP) breaks down the small peptides and any other protein targeted by ubiquitination for degradation. Finally, autophagy breaks down organelles, such as mitochondria and endoplasmic reticulum, and large protein aggregates.
Paper: Can endurance exercise preconditioning prevention disuse muscle atrophy?. Michael P. Wiggs. Front Physiol. 2015;6:63. PMC4356230, Figure 1
Pathway figure: Pathways regulating skeletal muscle size
